Curated chemical-gene interactions, Comparative Toxicogenomics Database
Organism: Oryctolagus cuniculus

Interactions in context:
- [the compound co-treated with PRL protein] inhibits the reaction [Promegestone results in increased phosphorylation of HLTF protein] (PMID 20562009)

Compound: 1,2,3,4,5,6-hexabromocyclohexane (MeSH C500162)
